iCN718: Glycerolipid metabolism
Organism: Acinetobacter baumannii AYE
7 reactions and 10 genes.

1. Glycerol kinase, EC 2.7.1.30
   ATP C10H12N5O13P3 + Glycerol -> ADP C10H12N5O10P2 + Glycerol 3-phosphate + H+  (cytosol)
   Genes: ABAYE_RS04620

2. G3PA
   Acetyl-CoA + Glycerol 3-phosphate -> 1-acyl-sn-glycerol 3-phosphate + CoA  (cytosol)
   Genes: ABAYE_RS02500

3. TRILIP
   Triacylglycerol -> 1,2-Diacyl-sn-glycerol (dihexadecanoyl, n-C16:0) + 0.041 Beta hydroxy dodecanoic acid + 0.015 Decanoic acid + 0.048 Dodecanoic acid + 0.017 Heptadecanoic acid + 0.016 Heptadecenoic acid + 0.281 Hexadecanoic acid + 0.192 Hexadecenoic acid + 0.008 Octadecanoic acid + 0.375 Octadecenoic acid + 0.003 Pentadecanoic acid + 0.003 Tetradecanoic acid  (cytosol)
   Genes: ABAYE_RS02155 or ABAYE_RS14020

4. DILIP
   1,2-Diacyl-sn-glycerol (dihexadecanoyl, n-C16:0) -> Acylglycerol + 0.041 Beta hydroxy dodecanoic acid + 0.015 Decanoic acid + 0.048 Dodecanoic acid + 0.017 Heptadecanoic acid + 0.016 Heptadecenoic acid + 0.281 Hexadecanoic acid + 0.192 Hexadecenoic acid + 0.008 Octadecanoic acid + 0.375 Octadecenoic acid + 0.003 Pentadecanoic acid + 0.003 Tetradecanoic acid  (cytosol)
   Genes: ABAYE_RS02155 or ABAYE_RS14020

5. BIWLIP
   CoA + Triacylglycerol -> 1,2-Diacyl-sn-glycerol (dihexadecanoyl, n-C16:0) + 0.041 Beta hydroxy dodecanoic acid + 0.015 Decanoic acid + 0.048 Dodecanoic acid + 0.017 Heptadecanoic acid + 0.016 Heptadecenoic acid + 0.281 Hexadecanoic acid + 0.192 Hexadecenoic acid + 0.008 Octadecanoic acid + 0.375 Octadecenoic acid + 0.003 Pentadecanoic acid + 0.003 Tetradecanoic acid  (cytosol)
   Genes: ABAYE_RS04090

6. D-Glyceraldehyde dehydrogenase, EC 1.2.1.3
   D-Glyceraldehyde + H2O + NAD+ <-> (R)-Glycerate + 2 H+ + NADH  (cytosol)
   Genes: ABAYE_RS05595 or ABAYE_RS07685 or ABAYE_RS11785 or ABAYE_RS14150

7. Glycerate kinase, EC 2.7.1.31
   ATP C10H12N5O13P3 + (R)-Glycerate <-> 3-Phospho-D-glycerate + ADP C10H12N5O10P2 + H+  (cytosol)
   Genes: ABAYE_RS04775

Genes: ABAYE_RS04775, ABAYE_RS04620, ABAYE_RS02155, ABAYE_RS14020, ABAYE_RS04090, ABAYE_RS02500, ABAYE_RS05595, ABAYE_RS07685, ABAYE_RS11785, ABAYE_RS14150